Class: G protein-coupled receptor

Ligands:
1. Endogenous: galanin [Gal|Gal] (agonist, full agonist; pIC50 7.0; rat; PMID 20880399)
2. Endogenous: galanin [GAL] (agonist, full agonist; pIC50 7.1; human; PMID 9832121)
3. Endogenous: galanin [GAL] (agonist, full agonist; pKi 7.2; human; PMID 9722565, 9880084)
4. Endogenous: galanin [Gal|Gal] (agonist, partial agonist; pKi 8.1-8.8; rat; PMID 9722565, 9405385, 9742938, 15944002)
5. Endogenous: spexin-1 [SPX] (agonist; pEC50 6.2; human; PMID 24517231)
6. (D-Thr6, D-Trp8,9)galanin(1-15)ol (agonist; pKi 6.0; rat; PMID 9405385)
7. J18 (galanin analogue) (agonist, selective; pKi 7.0; human; PMID 23600864)
8. J20 (galanin analogue) (agonist, selective; pKi 7.9; human; PMID 23600864)
9. M1145 (agonist; pKi 6.3; human; PMID 19467704)
10. M1151 (agonist; pKi 6.1; human; PMID 21333705)
11. M1152 (agonist; pKi 6.2; human; PMID 21333705)
12. M1153 (agonist; pKi 6.6; human; PMID 21333705)
13. M1160 (agonist; pKd 5.0; human; PMID 23192661)
14. M1160 (agonist, selective; pKi 5.0; human; PMID 23192661)
15. M617 (agonist; pKi 7.3; human)
16. [125I][Tyr26]galanin (pig) (agonist; pKd 9.0-9.3; rat; PMID 9722565, 9405385)
17. [125I][Tyr26]galanin (pig) (agonist; pKd 8.6; human; PMID 9722565, 9880084)
18. [125I]spexin-1 (agonist; human; PMID 24517231)
19. alarin [Galp] (agonist; pIC50 6.0; rat; PMID 20880399)
20. galanin [Gal|Gal] (agonist, full agonist; pKi 7.9-8.3; human; PMID 9722565, 9880084, 19467704, 21333705)
21. galanin [GAL] (agonist, full agonist; pKi 8.1; rat; PMID 9722565)
22. galanin [GAL] (agonist, full agonist; pKi 8.0; human; PMID 9722565, 9880084)
23. galanin [GAL] (agonist, full agonist; pIC50 7.9; human; PMID 9832121)
24. galanin [GAL] (agonist, full agonist; pKi 7.3; rat; PMID 9722565)
25. galanin(1-16) (rat/mouse/pig) (agonist; pKi 6.5; human; PMID 9722565, 9880084)
26. galanin(1-16) (rat/mouse/pig) (agonist; pKi 7.0-7.3; rat; PMID 9722565, 9405385, 9742938)
27. galanin(1-19) (rat/mouse) (agonist; pKi 8.2; rat; PMID 9405385)
28. galanin(10-29) (pig) (agonist; pKi 6.0; rat; PMID 9405385)
29. galanin(2-11) (agonist; pKi 6.6; rat; PMID 15944007)
30. galanin(2-11) (agonist; pKi 6.7; human; PMID 19467704)
31. galanin(2-29) (pig) (agonist; pKi 7.2; human; PMID 9880084)
32. galanin(2-29) (rat/mouse) (agonist; pKi 7.9; rat; PMID 9405385, 9742938)
33. galanin(3-29) (pig) (agonist; pKi 6.0; human; PMID 9722565, 9880084)
34. galanin(3-29) (pig) (agonist; pKi 6.0; rat; PMID 9722565)
35. galanin(3-29) (rat/mouse) (agonist; pKi 6.0; rat; PMID 9405385, 9742938)
36. galanin(7-29) (pig) (agonist; pKi 7.5; human; PMID 9722565, 9880084)
37. galanin(7-29) (pig) (agonist; pKi 7.5; rat; PMID 9722565)
38. galanin(D-Trp2) (pig) (agonist; pKi 6.0; human; PMID 9722565)
39. galanin(D-Trp2) (pig) (agonist; pKi 6.0; rat; PMID 9722565, 9880084)
40. galanin-like peptide [GALP] (agonist; pIC50 8.0; human; PMID 15944009)
41. galanin-like peptide [Galp] (agonist; pIC50 8.8; rat; PMID 20880399)
42. C7 (antagonist; pKi 8.1; human; PMID 9722565, 9880084)
43. C7 (antagonist; pKi 8.3-9.1; rat; PMID 9722565, 9405385)
44. GalR3ant (antagonist; pKi 7.7-7.8; rat; PMID 15944002)
45. M15 (antagonist; pKi 7.1-8.0; rat; PMID 9722565, 9405385, 15944002)
46. M15 (antagonist; pKi 7.4; human; PMID 9722565, 9880084)
47. M32 (antagonist; pKi 8.2; human; PMID 9722565, 9880084)
48. M32 (antagonist; pKi 8.9; rat; PMID 9722565)
49. M35 (antagonist; pKi 8.1-8.7; rat; PMID 9722565, 9405385, 15944002)
50. M35 (antagonist; pKi 7.8-7.8; human; PMID 9722565, 9880084)
51. M40 (antagonist; pKi 7.1-7.3; rat; PMID 9722565, 9405385, 15944002)
52. M40 (antagonist; pKi 6.5-7.3; human; PMID 9722565, 9880084)
53. M871 (antagonist; pKi 5.0; human)
54. SNAP 37889 (antagonist, selective; pKi 7.8-7.8; human; PMID 16287967, 16789730, 16730981)
55. SNAP 398299 (antagonist, selective; pKi 8.3; human; PMID 16287967, 16789730, 16730981)
56. [Ala6, D-Trp8]galanin-(1-15)-ol (antagonist; pKi 7.8; rat; PMID 9405385)

Rank order of potency: galanin-like peptide > galanin (Human)
Rank order of potency: galanin-like peptide > galanin (Mouse)
Rank order of potency: galanin-like peptide > galanin (Rat)

Target: GAL3 receptor
Family: Galanin receptors
Genes: human GALR3; mouse Galr3; rat Galr3